estradiol 3-benzoate
Homo sapiens, Comparative Toxicogenomics Database, MeSH C074283

Estradiol 3-benzoate results in increased expression of mRNA:
- F11R, OCLN (PMID 19433574)

Estradiol 3-benzoate results in increased expression of protein:
- F11R, OCLN (PMID 19433574)

Estradiol 3-benzoate binds to protein:
- ESR1 (PMID 11162928)

Interactions in context:
- Fulvestrant inhibits the reaction [estradiol 3-benzoate results in increased expression of F11R mRNA] (PMID 19433574)
- Fulvestrant inhibits the reaction [estradiol 3-benzoate results in increased expression of F11R protein] (PMID 19433574)
- Fulvestrant inhibits the reaction [estradiol 3-benzoate results in increased expression of OCLN mRNA] (PMID 19433574)
- Fulvestrant inhibits the reaction [estradiol 3-benzoate results in increased expression of OCLN protein] (PMID 19433574)
